Kcnj8 mouse PMID:26142302
Organism: Mus musculus
Type: Gene Ontology causal activity model

Activities:
1. activity of Kcnj8 [PMID 26142302]
   occurs in: regular ventricular cardiac myocyte [PMID 26142302]
   is causally upstream of or within response to ATP [PMID 26142302]

2. activity of Kcnj8 [PMID 26142302]
   occurs in: regular ventricular cardiac myocyte [PMID 26142302]
   is causally upstream of or within transmission of nerve impulse [PMID 26142302]

3. activity of Kcnj8 [PMID 26142302]
   occurs in: heart [PMID 26142302]

4. activity of Kcnj8 [PMID 26142302]
   is causally upstream of or within synaptic assembly at neuromuscular junction [PMID 26142302]

Gene products: Kcnj8